# Cad99C
Organism: Drosophila melanogaster
Protein name: Cadherin-99C

Ligands in cell-cell communication lists:
BthD (Selenoprotein BthD): listed by FlyPhoneDB2; other; low rank; prediction
CG10163: listed by FlyPhoneDB2; other; low rank; prediction
CG16995: listed by FlyPhoneDB2; other; low rank; prediction
Cad99C (Cadherin-99C): listed by FlyPhoneDB2; other; high rank; annotation